CCN6 (Homo sapiens): relations recorded in Comparative Toxicogenomics Database
Gene-to-gene relations here were derived automatically, often by joining two papers through a shared chemical. They need not mean that one gene acts on the other.

CCN6 is affected by 8-Br-cAMP [PMID 22079614]; CGP 52608 [PMID 28238834]; aflatoxin B1 [PMID 27153756]; benzo[a]pyrene [PMID 27901495]; bisphenol A [PMID 18007998, 31601247, 34947998]; fonofos [PMID 22847954]; parathion [PMID 22847954]; terbufos [PMID 22847954].
CCN6 is in a complex with RORA.